RFXANK (regulatory factor X-associated ankyrin-containing protein)
Signalling relations curated in SPIKE. Organism: Homo sapiens.

Interacts with: PTCD3 (Y2H) [PMID 17145710, 17353931]; NFKBIL1 (IP) [PMID 17353931]; ACTR6 (Y2H) [PMID 17145710, 17353931]; HNRNPM (Y2H) [PMID 17145710, 17353931]; PHLDA3 (Y2H) [PMID 17145710, 17353931]; DDOST (Y2H) [PMID 17145710, 17353931]; BSG (Y2H) [PMID 17145710, 17353931]; DCTN1 (Y2H) [PMID 17145710, 17353931]; TBR1 (IP) [PMID 17353931]; RAB5IF (Y2H) [PMID 17145710, 17353931]